rdh8b (ZFIN:ZDB-GENE-040426-1759)
Organism: Danio rerio
Type: Gene Ontology causal activity model

Annotated activities:
- rdh8b has not estradiol 17-beta-dehydrogenase [NAD(P)+] activity [PMID 15026171]
- rdh8b has not testosterone dehydrogenase (NAD+) activity [PMID 15026171]